Reaction: AH2 + Dehydroacyl-CoA = A + Acyl-CoA
Not balanced or not checked.
Compounds:
- AH2 (MNXM1102421; seedM:cpd11610)
- Dehydroacyl-CoA (MNXM741125; seedM:cpd11707), C24H33N7O17P3S*, charge -4, SMILES [*]/C=C/C(=O)SCCNC(=O)CCNC(=O)[C@H](O)C(C)(C)COP(=O)([O-])OP(=O)([O-])OC[C@H]1O[C@@H](N2C=NC3=C(N)N=CN=C32)[C@H](O)[C@@H]1OP(=O)([O-])[O-]
- A (MNXM35; chebi:13193), H4*, charge 0, SMILES [H][*]([H])([H])[H]
- Acyl-CoA (MNXM729261; seedM:cpd11611), C22H31N7O17P3S*, charge -4, SMILES [*]C(=O)SCCNC(=O)CCNC(=O)[C@H](O)C(C)(C)COP(=O)([O-])OP(=O)([O-])OC[C@H]1O[C@@H](N2C=NC3=C(N)N=CN=C32)[C@H](O)[C@@H]1OP(=O)([O-])[O-]

The same reaction in each source database:
- ModelSEED: A + Acyl-CoA = AH2 + Dehydroacyl-CoA

Names: Acyl-CoA:acceptor 2,3-oxidoreductase; Acyl-CoA:(acceptor) 2,3-oxidoreductase; R00392
EC numbers: 1.3.99.13 (Transferred entry: 1.3.8.8); 1.3.99.3 (Transferred entry: 1.3.8.7, 1.3.8.8 and 1.3.8.9)
Source identifiers: ModelSEED rxn05832
MetaNetX MNXR135050
